Enzyme: apolipoprotein N-acyltransferase
EC 2.3.1.269
Class: Transferases > Acyltransferases > Transferring groups other than aminoacyl groups
Systematic name: phosphoglyceride:[apolipoprotein]-S-1,2-diacyl-sn-glyceryl-L-cysteine N-acyltransferase
Also called: lnt (gene name); Lnt

Reaction
- a phosphoglycerolipid + an [apolipoprotein]-S-1,2-diacyl-sn-glyceryl-L-cysteine = a 1-lyso-phosphoglycerolipid + a [lipoprotein]-N-acyl-S-1,2-diacyl-sn-glyceryl-L-cysteine

Substrates
- phosphoglycerolipid; [apolipoprotein]-S-1,2-diacyl-sn-glyceryl-L-cysteine

Products
- 1-lyso-phosphoglycerolipid; [lipoprotein]-N-acyl-S-1,2-diacyl-sn-glyceryl-L-cysteine

Comment
- This bacterial enzyme transfers a fatty acid from a membrane phospholipid to form an amide linkage with the N-terminal cysteine residue of apolipoproteins, generating a triacylated molecule.

Orthologs
- apolipoprotein N-acyltransferase (lnt, K03820): E. coli lnt

History
- EC 2.3.1.269 created 2018
